Pathway figure: PPAR targets and contributing factors in MASLD/MASH
Paper: Application of PPAR Ligands and Nanoparticle Technology in Metabolic Steatohepatitis Treatment. Hung Thai Vu, et al. Biomedicines. 2024 Aug;12(8). PMC11351628, F1
Text mining of the figure suggests these Homo sapiens genes: MOGAT1, TG, ADIPOQ, FABP4, CD36, MTTP, APOE, APOC2, LPL, APOC3, DGAT2, SLC27A1, HMGCS2, EHHADH, TFEB, FAS, PPARA

Caption: PPAR targets and contributing factors in MASLD/MASH. C1Q and collagen domain containing adiponectin (ADIPOQ) is a key insulin regulator whose secretion from the adipose tissue into the liver is regulated by PPARγ. Insulin regulates SREBP-1C via the PI3K/AKT signaling pathway in the liver. PPARα regulates the essential glycolytic enzymes ACC and FAS that play key roles in the synthesis of TGs. ChREBP is also involved in TG synthesis. LPL and APOC3 promote TG hydrolyzation into FAs. CPT1/2, SLC27A1, ACAD, HMGCS2, and EHHADH are involved in mitochondrial β-oxidation. In the presence of ACC, acetyl-CoA is converted to malonyl-CoA (de novo lipogenesis). Peroxisomal β-oxidation is enhanced via ACOX and DGAT1/2. Excess TG is transported to adipose tissue by VLDL facilitated by the expression of apolipoproteins, APOE and APOC2, and MTTP. In adipose tissues, FAs are converted into TGs via FABP4, CD36, LPL, MOGAT1, and FSP27. FA accumulation can cause autophagy controlled by ATA and TFEB. In MASH, downregulation of TGF-β, TNF-α, and MCP1 levels triggers hepatic inflammation, which subsequently activates the hepatic stellate cells and can lead to fibrosis
